# OSGEP
Organism: Homo sapiens
Identifier: Q9NPF4
Protein name: tRNA N6-adenosine threonylcarbamoyltransferase

Regulation collected from pathway and interaction resources:
- STAT6 (Signal transducer and activator of transcription 6) regulates transcription of OSGEP [PAZAR; PMID 21828071]
- Small molecules without a cited paper, each acts on OSGEP: 3385 [CancerDrugsDB]
- Binding partners, no direction known: GP1BA [HPRD, SPIKE; PMID 9092683, 16189514]; LAGE3 [HINT, HuRI, IntAct, SPIKE; PMID 17353931, 31481669, 33961781, 32296183, 17145710]; TP53RK [HINT, IntAct, Lit-BM-17; PMID 32707033, 33961781, 23414517, 22912744, 23455922, 26186194]

Intercellular roles and location: intracellular